Organism: Histoplasma mississippiense
EC: 3.4.11.9
Specific function: Catalyzes the removal of a penultimate prolyl residue from the N-termini of peptides.
Domains: AMP_N (PF05195), Peptidase_M24 (PF00557)

Associated metabolites
Prolyl; Tripeptide

Gene Ontology
Molecular function: manganese ion binding; metalloaminopeptidase activity

References
PMID 19717792

Protein: Probable Xaa-Pro aminopeptidase HCAG_02413 (gene (REFSEQ) HYPOTHETICAL PROTEIN, UniProt A6QYF6, HMDBP14092); also called Aminoacylproline aminopeptidase, Prolidase